Asparagine linked glycosylation allows glycoprotein entry into the CNX/CRT cycle
N-linked glycosylation and homeostasis of the endoplasmic reticulum. Natalia Cherepanova, et al. Curr Opin Cell Biol. ;41:57-65. PMC4983500, F1

Asparagine linked glycosylation allows glycoprotein entry into the CNX/CRT cycle. (a–d) GN2M9G1 dependent binding of unfolded proteins to CNX and CRT. For simplicity, the interaction of ERp57 and CypB with CNX and CRT is only depicted in diagrams c and d. (e, f) Gls2 and UGGT promote cyclic binding and release of glycoproteins form CNX (d) and CRT(c). (g,h) ERMan1 cleavage of the B-branch mannose residue reduces the reglucosylation of the glycan by UGGT. (i, j) Folded glycoproteins that exit the CNX/CRT cycle are trimmed by ERMan1 to yield protein linked GN2M8–9. (k) Secretory cargo proteins can be recognized by the lectins ERGIC53, VIP36 and VIPL. Non-glycosylated glycoproteins (l) do not enter the CNX/CRT cycle and are prone to misfolding (m). (n) The diagram shows the symbol code for saccharide residues in GN2M9G3, and indicates the location of the A, B and C branches. (o) The folding status of glycoproteins in diagrams a–m. The gray arrow in diagram h indicates that the pathway shown is less favored relative to that shown with black arrows.
